Organism: Homo sapiens

## Subunits
Transcriptional regulator ERG (ERG, UniProt P11308). Transcriptional regulator. May participate in transcriptional regulation through the recruitment of SETDB1 histone methyltransferase and subsequent modification of local chromatin structure.
Protein C-ets-2 (ETS2, UniProt P15036). Transcription factor activating transcription. Binds specifically the DNA GGAA/T core motif (Ets-binding site or EBS) in gene promoters and stimulates transcription.

Enzyme or complex: ETS2-ERG complex